PRG2: innate immunity interactions
Curated in InnateDB. Organism: Homo sapiens.

CEBPE interacts with PRG2 (physical association; PRG2 dna). electrophoretic mobility supershift assay, eosinophil, acute myeloid leukemia cell line, PMID 12202480
PRG2 interacts with CEBPB (physical association; PRG2 dna). electrophoretic mobility supershift assay, eosinophil, acute myeloid leukemia cell line, PMID 12202480
PRG2 interacts with CSF2 (physical association; CSF2 rna). cosedimentation in solution, eosinophil, PMID 7727786
PRG2 interacts with GATA1 (physical association; PRG2 dna). unspecified method, PMID 9558404; electrophoretic mobility supershift assay, eosinophil, acute myeloid leukemia cell line, PMID 12202480
SPI1 interacts with PRG2 (physical association; PRG2 dna). electrophoretic mobility supershift assay, eosinophil, acute myeloid leukemia cell line, PMID 12202480